Fe+3 (cpd10516) in ModelSEED biochemistry

formula Fe, charge 3, mass 56.0; SMILES [Fe+3]; InChIKey VTLYFUHAOXGGBS-UHFFFAOYSA-N

Synonyms: FE (III) ION; Fe(3+); Fe(III); Fe+++; Fe3+; FeIII; Ferric ion; Iron(3+)

KEGG C14819; MetaCyc FE+3; ChEBI 29034; BiGG fe3

Formed in:
- O2 + 4 H+ + 4 Fe+2 <=> 2 H2O + 4 Fe+3 (rxn00056, EC 1.16.3.1)
- H2O [inside] + ATP [inside] + Fe+3 [outside] => ADP [inside] + Phosphate [inside] + H+ [inside] + Fe+3 [inside] (rxn05195, EC 3.6.3.30, 7.2.2.e)
- Fe+3 [outside] <=> Fe+3 [inside] (rxn05292)
- H2O [inside] + ATP [inside] + 2 Citrate [outside] + Fe+3 [outside] <=> ADP [inside] + Phosphate [inside] + H+ [inside] + 2 Citrate [inside] + Fe+3 [inside] (rxn05557)
- 3 O2 + FADH2 + Hemoglobin <=> 3 H2O + FAD + CO + Biliverdin + Fe+3 + Globin (rxn06455, EC 1.14.99.3)
- 3 H2O + Fe-enterochlin <=> 3 H+ + Fe+3 + 3 2,3-dihydroxybenzoylserine (rxn08422)
- H2O [inside] + ATP [inside] + Fe(III)dicitrate [outside] => ADP [inside] + Phosphate [inside] + H+ [inside] + 2 Citrate [inside] + Fe+3 [inside] (rxn08478)
- ferric 2,3-dihydroxybenzoylserine <=> Fe+3 + 2,3-dihydroxybenzoylserine (rxn08480)
- iron(III) chelated carboxymycobactin T (R=8 carbon, final carbon is carboxyl group) <=> Fe+3 + carboxymycobactin T (R=8 carbon, final carbon is carboxyl group) (rxn10808)
- iron-III--chelated-carboxymycobactin-T--R8-carbon--final-carbon-is-carboxyl-group <=> Fe+3 + carboxymycobactin-T--R8-carbon--final-carbon-is-carboxyl-group (rxn13440)
- Fe+2 + Oxidized-Rusticyanins <=> Fe+3 + Reduced-Rusticyanins (rxn22373, EC 1.16.9.1)
- H2O2 + H+ + Fe+2 <=> H2O + Fe+3 + Hydrogen oxide (rxn22983)
- H+ [inside] + Fe+3 [outside] <=> H+ [outside] + Fe+3 [inside] (rxn29260)
- H2O [inside] + ATP [inside] + Fe+3 [inside] => ADP [inside] + Phosphate [inside] + H+ [inside] + Fe+3 [outside] (rxn34370)
- O2 [inside] + 4 H+ [inside] + 4 Fe+2 [inside] <=> 2 H2O [inside] + 4 Fe+3 [outside] (rxn34424)
- Transferrin[Fe(III)]2 <=> 2 Fe+3 + Apotransferrin (rxn39447)
- 2 O2 + H2O2 + Heme + 2 H+ + Acceptor <=> 2 CO + Fe+3 + Donor-H2 + tripyrrole + hematinate (rxn45431)
- 2 S-Adenosyl-L-methionine + 4 H+ + 2 oxidized [2Fe-2S]-[ferredoxin] + [[Fe-S] cluster scaffold protein carrying a second [4Fe-4S](2+) cluster] + N(6)-octanoyl-L-lysyl-[protein] <=> 2 L-Methionine + 2 H2S + 2 5'-Deoxyadenosine + 4 Fe+3 + 2 reduced [2Fe-2S]-[ferredoxin] + (R)-N(6)-dihydrolipoyl-L-lysyl-[protein] + [[Fe-S] cluster scaffold protein] (rxn49078)
- H2O2 + 2 H+ + 2 Fe+2 => 2 H2O + 2 Fe+3 (rxn52680)
- Fe+2 [outside] + OMP Cytochrome C (Ox) [inside] <=> Fe+3 [outside] + OMP Cytochrome C (Red) [inside] (rxn60857)
Consumed in:
- NADH + 2 Fe+3 => NAD + H+ + 2 Fe+2 (rxn00068, EC 1.16.1.7)
- Cytochrome c2+ + Fe+3 <=> H+ + Cytochrome c3+ + Fe+2 (rxn03628, EC 1.9.99.1)
- Fe+3 + aerobactin minus Fe3 <=> Aerobactin (rxn08144)
- Fe+3 + coprogen unloaded (no Fe(III)) <=> coprogen (rxn08246)
- Fe+3 + Fe(III)hydoxamate, unloaded <=> Fe(III)hydroxamate (rxn08484)
- FADH2 + 2 Fe+3 => FAD + 2 H+ + 2 Fe+2 (rxn08491)
- Fe+3 + Ferrichrome minus Fe(III) <=> 3 H+ + Ferrichrome (rxn08494)
- Enterobactin + Fe+3 <=> Fe-enterochlin (rxn08502)
- Fe+3 + ferroxamine minus Fe(3) <=> 3 H+ + Ferroxamine (rxn08510)
- Fe+3 [inside] + carboxymycobactin T (R=8 carbon, final carbon is carboxyl group) [outside] <=> iron(III) chelated carboxymycobactin T (R=8 carbon, final carbon is carboxyl group) [outside] (rxn10797)
- Fe+3 [inside] + carboxymycobactin-T--R8-carbon--final-carbon-is-carboxyl-group [outside] <=> iron-III--chelated-carboxymycobactin-T--R8-carbon--final-carbon-is-carboxyl-group [outside] (rxn13439)
- 2 Fe+3 [inside] + mql7 [outside] <=> 2 H+ [inside] + 2 Fe+2 [inside] + Menaquinone 7 [outside] (rxn13702)
- 2 Fe+3 [inside] + methymenaquinol 7 [outside] <=> 2 H+ [inside] + 2 Fe+2 [inside] + methylmenaquinone 7 [outside] (rxn13703)
- Fe+3 + Apoferritin <=> Ferritin (rxn16259)
- NADPH + 2 Fe+3 => NADP + H+ + 2 Fe+2 (rxn16383, EC 1.16.1.9)
- L-Ascorbate + Fe+3 <=> 2 H+ + Ascorbate radical + Fe+2 (rxn16587, EC 1.16.5.1)
- H2O + Sulfite + 2 Fe+3 => Sulfate + 3 H+ + 2 Fe+2 (rxn19702)
- Fe+3 + Cytochromes-C-Reduced <=> Fe+2 + Cytochromes-C-Oxidized (rxn19937, EC 1.9.98.1, 1.9.99.1)
- 2 O2- + 2 Fe+3 => 2 O2 + 2 Fe+2 (rxn22984)
- 3 H2O + 4 Fe+3 + S-Sulfanylglutathione => GSH + 5 H+ + Sulfite + 4 Fe+2 (rxn27261)
- L-Ascorbate [inside] + Fe+3 [outside] <=> 2 H+ [inside] + Ascorbate radical [inside] + Fe+2 [outside] (rxn27371, EC 1.16.5.1, 7.2.1.d)
- Fe+3 + Apoferritin <=> Transferrin[Fe(III)]2 (rxn35375)
- 3 ATP + 3 Glycine + Fe+3 + 3 N5-acetyl-N5-hydroxy-L-ornithine <=> 3 H2O + 3 PPi + 3 AMP + 6 H+ + Ferrichrome (rxn41243)
- Fe+3 [outside] + Reduced-Rusticyanins [inside] <=> Fe+2 [outside] + Oxidized-Rusticyanins [inside] (rxn42163, EC 1.16.9.1)
- Fe+3 + e- <=> Fe+2 (rxn45175)
- 3 ATP + Glycine + 2 L-Serine + Fe+3 + 3 methylglutaconyl hydroxy ornithine <=> 3 H2O + 3 PPi + 3 AMP + 4 H+ + ferrichrome A (rxn45492)
- 2 Fe+3 + CD-2S-SP-Complex <=> CD-SP-2Fe2S-Complex (rxn46360)
- 2 Fe+3 + Pulcherriminic acid <=> H+ + pulcherrimin (rxn47438)
- Fe+3 + Fe(II)-[cytochrome c] <=> Fe+2 + Fe(III)-[cytochrome c] (rxn48997)
- 4 H2O + 2 Fe+3 + N(6)-(pyridoxal phosphate)-L-lysyl-[4-amino-5-hydroxymethyl-2-methylpyrimidine phosphate synthase] + L-histidyl-[4-amino-5-hydroxymethyl-2-methylpyrimidine phosphate synthase] <=> 2 H+ + 3-Oxopropanoate + 4-Amino-5-phosphomethyl-2-methylpyrimidine + 2 Fe+2 + L-lysyl-[4-amino-5-hydroxymethyl-2-methylpyrimidine phosphate synthase] + (2S)-2-amino-5-hydroxy-4-oxopentanoyl-[4-amino-5-hydroxymethyl-2-methylpyrimidine phosphate synthase] (rxn55939)
- Fe+3 + diglucosyl-enterobactin <=> 6 H+ + Fe(III)-di(C-5-deoxy-beta-D-glucosyl)-enterobactin (rxn58782)
- Fe+3 [outside] + e- [inside] <=> Fe+2 [outside] (rxn59193)
- Fe+3 + triglucosyl-enterobactin <=> 6 H+ + iron(III)-[triglucosyl-enterobactin] complex (rxn59997)
- Deferoxamine + Fe+3 <=> 3 H+ + ferrioxamine B (rxn60377)
- 4 H2O + 2 Fe+3 + Protein-Histidines + N(6)-(pyridoxal phosphate)-L-lysine residue <=> 3 H+ + 3-Oxopropanoate + 4-Amino-5-phosphomethyl-2-methylpyrimidine + 2 Fe+2 + BCCP-monomers + (2S)-2-amino-5-hydroxy-4-oxopentanoate residue (rxn60435)
- Aerobactin + Fe+3 <=> 3 H+ + ferric aerobactin (rxn60586)
- Enterobactin + Fe+3 <=> 6 H+ + ferric enterobactin (rxn60620)